Cross-bridge phosphorylation and regulation of latch state in smooth muscle (CellML model)

Publication: PMID 3337223

This CellML model runs in both OpenCell and COR to replicate the published results (figure 6a). The units have been checked and they are consistent.
ABSTRACT: We have developed a minimum kinetic model for cross-bridge interactions with the thin filament in smooth muscle. The model hypothesizes two types of cross-bridge interactions: 1) cycling phosphorylated cross bridges and 2) noncycling dephosphorylated cross bridges ("latch bridges"). The major assumptions are that 1) Ca2+-dependent myosin phosphorylation is the only postulated regulatory mechanism, 2) each myosin head acts independently, and 3) latch bridges are formed by dephosphorylation of an attached cross bridge. Rate constants were resolved by fitting data on the time courses of myosin phosphorylation and stress development. Comparison of the rate constants indicates that latch-bridge detachment is the rate-limiting step. Model simulations predicted a hyperbolic dependence of steady-state stress on myosin phosphorylation, which corresponded with the experimental observation of high values of stress with low levels of phosphorylation in intact tissues. Model simulations also predicted the experimental observation that an initial phosphorylation transient only accelerates stress development, with no effect on the final steady-state levels of stress. Because the only Ca2+-dependent regulatory mechanism in this model was activation of myosin light chain kinase, these results are consistent with the hypothesis that myosin phosphorylation is both necessary and sufficient for the development of the latch state.
The original paper reference is cited below:
Cross-bridge phosphorylation and regulation of latch state in smooth muscle, Hai CM, Murphy RA, 1988, American Journal of Physiology, 254, C99-C106. PubMed ID: 3337223

Component M
  values: M = 1
  d(M)/dtime = (-k1) * M + k2 * Mp + k7 * AM
Component Mp
  values: Mp = 0
  d(Mp)/dtime = k4 * AMp + k1 * M - (k2 + k3) * Mp
Component AMp
  values: AMp = 0
  d(AMp)/dtime = k3 * Mp + k6 * AM - (k5 + k4) * AMp
Component AM
  values: AM = 0
  d(AM)/dtime = k5 * AMp - (k6 + k7) * AM
Component phosphorylation
  phosphorylation = AMp + Mp
Component stress
  stress = AMp + AM
Component model_parameters
  values: k3 = 0.88 first order rate constant, k4 = 0.22 first order rate constant, k7 = 0.12 first order rate constant
  k6 = k1
  k5 = k2